Dihydrotestosterone
Xenopus laevis, Comparative Toxicogenomics Database, MeSH D013196

Interactions in context:
- Dihydrotestosterone binds to and results in increased activity of AR.L protein (PMID 33049310)
- Dihydrotestosterone binds to and results in increased activity of ESR2.L protein (PMID 33049310)
- Dihydrotestosterone binds to and results in increased activity of THRA.L protein (PMID 33049310)
